arpenibisabolane C biosynthetic gene cluster (FunBGCs FBGC00775)

Organism: Penicillium brasilianum CGMCC 3.4402

Genes, in cluster order
- bisB (547 aa, -): cytochrome P450 monooxygenase BisB
- bisC (353 aa, +): hypothetical protein BisC
- bisA (319 aa, -): UbiA-like terpene synthase BisA
- bisD (137 aa, +): decarboxylase BisD

References: PMID 39264460